Enzyme: MTOR (mechanistic target of rapamycin kinase)
Organism: Homo sapiens
Source: iPTMnet

Substrates (phosphorylation sites) (29):
- MTOR (mechanistic target of rapamycin kinase): S2481 (HPRD); S2454 (neXtProt); S2481 (neXtProt); S2481 (SIGNOR); S2481 (UniProt); PMID 10702316, 18669648, 20804212, 20022946
- ULK1 (unc-51 like autophagy activating kinase 1): S758 (SIGNOR); S758 (UniProt); PMID 21383122, 21205641
- ZNRF2 (zinc and ring finger 2): S145 (UniProt); PMID 22797923
- RUBCNL (rubicon like autophagy enhancer): S157 (UniProt); PMID 30704899
- RPS6KB2 (ribosomal protein S6 kinase B2): S370 (HPRD); T228 (HPRD); T388 (HPRD); PMID 11733037
- MITF (melanocyte inducing transcription factor): S5 (UniProt); PMID 36608670
- TFE3 (transcription factor binding to IGHM enhancer 3): S321 (UniProt); S47 (UniProt); PMID 24448649, 36608670
- AKT1 (AKT serine/threonine kinase 1): S473 (SIGNOR); S473 (UniProt); PMID 15718470, 21157483, 21592956, 14761976
- TFEB (transcription factor EB): S122 (RLIMS-P); S142 (SIGNOR); S211 (SIGNOR); S142 (UniProt); S211 (UniProt); PMID 28055300, 22343943, 22692423, 18669648, 22576015
- SGK1 (serum/glucocorticoid regulated kinase 1): S422 (SIGNOR); PMID 18570873, 18925875
- SERBP1 (SERPINE1 mRNA binding protein 1): S199 (UniProt); T226 (UniProt); PMID 36691768
- EIF4EBP1 (eukaryotic translation initiation factor 4E binding protein 1): S65 (HPRD); S83 (HPRD); T37 (HPRD); T46 (HPRD); T70 (HPRD); S65 (SIGNOR); S83 (SIGNOR); T36 (SIGNOR); T37 (SIGNOR); T45 (SIGNOR); T46 (SIGNOR); T70 (SIGNOR); S65 (UniProt); T37 (UniProt); T46 (UniProt); T70 (UniProt); PMID 11777913, 17287340, 18669648, 18767875, 19651622, 19664995, 20068231, 10779345, 9092573, 9405468, 19413330, 12747827 and 5 more
- DEPTOR (DEP domain containing MTOR interacting protein): S299 (neXtProt); S293 (SIGNOR); S299 (SIGNOR); S293 (UniProt); S299 (UniProt); T295 (UniProt); PMID 22017875, 19446321
- EIF4EBP2 (eukaryotic translation initiation factor 4E binding protein 2): S65 (UniProt); T37 (UniProt); T46 (UniProt); T70 (UniProt); PMID 25533957, 18669648
- UVRAG (UV radiation resistance associated): S498 (UniProt); PMID 18691976
- ISCU (iron-sulfur cluster assembly enzyme): S14 (SIGNOR); S14 (UniProt); PMID 23508953
- LPIN1 (lipin 1): S106 (neXtProt); S438 (neXtProt); PMID 21816276
- IRS1 (insulin receptor substrate 1): S307 (SIGNOR); PMID 9335553
- STAT3 (signal transducer and activator of transcription 3): S727 (SIGNOR); PMID 16740698, 18691976
- OTUD5 (OTU deubiquitinase 5): S328 (UniProt); S508 (UniProt); PMID 33110214
- GRB10 (growth factor receptor bound protein 10): S150 (UniProt); S428 (UniProt); S476 (UniProt); PMID 15952796, 15722337
- MAF1 (MAF1 negative regulator of RNA polymerase III): S60 (SIGNOR); S68 (SIGNOR); S75 (SIGNOR); S60 (UniProt); S68 (UniProt); S75 (UniProt); PMID 20516213, 20233713, 20543138, 18669648, 17081983
- RPTOR (regulatory associated protein of MTOR complex 1): S855 (SIGNOR); S859 (SIGNOR); S863 (SIGNOR); S859 (UniProt); S863 (UniProt); PMID 19864431, 19346248, 18669648, 16964243
- MFSD12 (major facilitator superfamily domain containing 12): T254 (UniProt); PMID 37751742
- AKT1S1 (AKT1 substrate 1): S183 (SIGNOR); S183 (UniProt); S212 (UniProt); S221 (UniProt); PMID 17517883, 17081983, 18372248
- NRBF2 (nuclear receptor binding factor 2): S113 (SIGNOR); S120 (SIGNOR); PMID 28059666
- AMBRA1 (autophagy and beclin 1 regulator 1): S52 (UniProt); PMID 23524951
- RPS6KB1 (ribosomal protein S6 kinase B1): S394 (HPRD); T390 (HPRD); T412 (HPRD); T390 (SIGNOR); T412 (SIGNOR); T412 (UniProt); PMID 12586835, 18669648, 9271440, 11279232, 20068231, 12604610, 11914378, 10579915, 29236692
- DAP (death associated protein): S3 (SIGNOR); S51 (SIGNOR); S3 (UniProt); S51 (UniProt); PMID 20537536, 16602700
